EC 2.3.1.152: alcohol O-cinnamoyltransferase (BRENDA)
Reaction: 1-O-trans-Cinnamoyl-beta-D-glucopyranose + ROH = alkyl cinnamate + glucose
Class: Transferases > Acyltransferases > Transferring groups other than aminoacyl groups
Synonyms: Glucosyltransferase, uridine diphosphoglucose-sinapate, Sinapate glucosyltransferase, Sinapic acid glucosyltransferase, UDP-glucose:sinapic acid glucosyltransferase, Uridine 5'-diphosphoglucose-hydroxycinnamic acid acylglucosyltransferase, uridine 5'-diphosphoglucose:hydroxycinnamic acid acyl-glucosyltransferase, HCA-GT
KEGG pathways: Biosynthesis of secondary metabolites; Phenylpropanoid biosynthesis
MetaCyc pathways: sinapate ester biosynthesis

Protein:
- var. sativus; Raphanus sativus [Mock 1993]

Reaction and mechanism:
- 1-O-trans-Cinnamoyl-beta-D-glucopyranose + ROH = alkyl cinnamate + glucose (sequential binding mechanism); Raphanus sativus [Mock 1993]

Natural substrates and products:
- formation of 1-O-acylglucosides of hydroxycinnamic acid, which are high-energy acyl donors, with a high group-transfer potential in 1-O-acylglucose-dependent acytransferase reactions leading to various hydroxycinnamic acid O-esters in plants; Raphanus sativus [Mock 1993]

Substrates and products:
- UDP-glucose + 4-coumaric acid -> ?; Raphanus sativus [Mock 1993]
- UDP-glucose + caffeic acid -> ?; Raphanus sativus [Mock 1993]
- UDP-glucose + ferulic acid -> ?; Raphanus sativus [Mock 1993]
- UDP-glucose + sinapic acid -> 1-O-sinapoyl-beta-D-glucose + UDP (r); Raphanus sativus [Mock 1993]

Inhibitors (-):
- 1-O-sinapoyl-beta-glucose (noncompetitive with both substrates); Raphanus sativus [Mock 1993]
- UDP (competitive against UDP-glucose and noncompetitive against sinapic acid); Raphanus sativus [Mock 1993]

Source tissue:
- seedling; Raphanus sativus [Mock 1993]

Purification:
- partial; Raphanus sativus [Mock 1993]

References:
[Mock 1993] Mock, H.P.; Strack, D. Energetics of the uridine 5'-diphosphoglucose:hydroxycinnamic acid acyl-glucosyltransferase reaction (1993), Phytochemistry, 32, 575-579.